Yao2016_Calcium_Signaling (BioModels MODEL1611150001)

Yao2016_Calcium_Signaling
This model is described in the article:
Distinct cellular states determine calcium signaling response
Jason Yao, Anna Pilko, Roy Wollman
Molecular Systems Biology
Abstract:
The heterogeneity in mammalian cells signaling response is largely a result of preexisting cell to cell variability. It is unknown whether cell to cell variability rises from biochemical stochastic fluctuations or distinct cellular states. Here, we utilize calcium response to adenosine trisphosphate as a model for investigating the structure of heterogeneity within a population of cells and analyze whether distinct cellular response states coexist. We use a functional definition of cellular state that is based on a mechanistic dynamical systems model of calcium signaling. Using Bayesian parameter inference, we obtain high confidence parameter value distributions for several hundred cells, each fitted individually. Clustering the inferred parameter distributions revealed three major distinct cellular states within the population. The existence of distinct cellular states raises the possibility that the observed variability in response is a result of structured heterogeneity between cells. The inferred parameter distribution predicts, and experiments confirm that variability in IP3R response explains the majority of calcium heterogeneity. Our work shows how mechanistic models and single cell parameter fitting can uncover hidden population structure and demonstrate the need for parameter inference at the single cell level.


Rules and equations
- beta = 1 / (1 + Ke * Be / (Ke + ca)^2)
- minf = IP3 / (d1 + IP3) * ca / (d5 + ca)
- d(PLC)/dt = KonATP * L * exp((-Katp) * time) - KoffPLC * PLC
- d(IP3)/dt = Vplc * PLC^2 / (Kip3^2 + PLC^2) - KoffIP3 * IP3
- d(h)/dt = a * (ca + dinh) * (dinh / (ca + dinh) - h)
- d(ca)/dt = beta * (epr * (eta1 * minf^3 * h^3 + eta2) * (c0 - (1 + epr) * ca) - eta3 * ca^2 / (k3^2 + ca^2))

Parameters
PLC = 0; IP3 = 0; h = 0.7; ca = 0.1; KonATP = 1; Katp = 0.0083; KoffPLC = 1.25; Vplc = 1; Kip3 = 0.5; KoffIP3 = 1.25; a = 1; dinh = 0.4
d1 = 0.13; d5 = 0.0823; Be = 150; Ke = 10; k3 = 0.4; eta1 = 575; eta2 = 5.2; eta3 = 45; c0 = 2; epr = 0.185; L = 10